Organism: Homo sapiens
Source: TCDB, family

Members (13):
SLC9A1, SLC9A2, SLC9A3, SLC9A4, SLC9A5, SLC9A6, SLC9A7, SLC9A8, SLC9A9, SLC9B1, SLC9B2, SLC9C1, SLC9C2

Category: Monovalent Cation:Proton Antiporter-1 (CPA1)